Biosynthesis of tambjamine BE-18591 in Streptomyces albus subsp. albus

Organism: Streptomyces albus subsp. albus (NCBI taxon 67257)
Biosynthetic class: other ('Alkaloid'); PKS
Locus: NZ_JODZ01000004.1, positions 101345-136328
Annotation: completeness unknown, quality questionable.

Compounds
- tambjamine BE-18591: SMILES CCCCCCCCCCCCN=CC1=C(C=C(N1)C2=CC=CN2)OC; database ids npatlas:NPA011112

Genes, in cluster order
- IH64_RS05360 (WP_037611831.1; 710 aa, + strand): AAA family ATPase
- IH64_RS05365 (WP_016467632.1; 134 aa, - strand): tautomerase family protein
- IH64_RS05370 (WP_016467633.1; 196 aa, - strand): hypothetical protein
- IH64_RS05375 (WP_041968496.1; 206 aa, - strand): TetR/AcrR family transcriptional regulator. predicted role: regulatory
- IH64_RS05380 (WP_016467635.1; 752 aa, + strand): MMPL family transporter. predicted role: biosynthetic, additional
- IH64_RS05385 (WP_016467636.1; 69 aa, + strand): acyl-CoA carboxylase epsilon subunit
- IH64_RS05390 (WP_107410779.1; 420 aa, - strand): RedV protein
- IH64_RS05395 (WP_041968511.1; 243 aa, - strand): 4'-phosphopantetheinyl transferase superfamily protein. predicted role: biosynthetic, additional; domain order ACPS
- IH64_RS05400 (WP_037611834.1; 900 aa, - strand): PEP/pyruvate-binding domain-containing protein. predicted role: biosynthetic; domains PPDK_N
- IH64_RS05405 (WP_037611836.1; 355 aa, - strand): class I SAM-dependent methyltransferase. predicted role: biosynthetic, additional; domain order oMT; EC 2.1.-.-
- IH64_RS05410 (WP_016467641.1; 280 aa, - strand): alpha/beta fold hydrolase. predicted role: biosynthetic, additional; domain order Thioesterase
- IH64_RS05415 (WP_051803379.1; 538 aa, - strand): D-alanine--poly(phosphoribitol) ligase. predicted role: biosynthetic; domain order AMP-binding
- IH64_RS05420 (WP_016467643.1; 630 aa, - strand): aminotransferase class I/II-fold pyridoxal phosphate-dependent enzyme. predicted role: biosynthetic; domain order PP-binding - PP-binding - Aminotran_1_2
- IH64_RS05425 (WP_016467644.1; 86 aa, - strand): acyl carrier protein. predicted role: biosynthetic; domain order PP-binding
- IH64_RS05430 (WP_037611838.1; 986 aa, + strand): polyketide synthase. predicted role: biosynthetic; domain order PKS_KS(Hybrid-KS) - PKS_KS(Modular-KS)
- IH64_RS05435 (WP_016467646.1; 380 aa, + strand): acyl-CoA dehydrogenase family protein. predicted role: biosynthetic, additional; domains Acyl-CoA_dh_N, Acyl-CoA_dh_M, Acyl-CoA_dh_1
- IH64_RS05440 (WP_016467647.1; 105 aa, + strand): hypothetical protein
- IH64_RS05445 (WP_016467648.1; 413 aa, - strand): beta-ketoacyl-[acyl-carrier-protein] synthase family protein. predicted role: biosynthetic, additional; domain order PKS_KS(Iterative-KS); EC 2.3.1.-
- IH64_RS05450 (WP_016467649.1; 78 aa, - strand): acyl carrier protein. predicted role: biosynthetic; domain order PP-binding
- IH64_RS05455 (WP_016467650.1; 337 aa, - strand): beta-ketoacyl-ACP synthase III. predicted role: biosynthetic, additional; domains fabH; EC 2.3.1.180
- IH64_RS05460 (WP_016467651.1; 162 aa, - strand): SRPBCC family protein. domain order Polyketide_cyc
- IH64_RS05465 (WP_078565688.1; 409 aa, - strand): aminotransferase class III-fold pyridoxal phosphate-dependent enzyme. predicted role: biosynthetic, additional; domain order Aminotran_3
- IH64_RS05470 (WP_225842035.1; 545 aa, - strand): aldehyde dehydrogenase. predicted role: biosynthetic, additional; domains Aldedh
- IH64_RS05475 (WP_016467654.1; 254 aa, - strand): AfsR/SARP family transcriptional regulator. predicted role: regulatory
- IH64_RS05480 (WP_016467655.1; 76 aa, - strand): hypothetical protein
- IH64_RS05485 (WP_016467656.1; 197 aa, - strand): sigma-70 family RNA polymerase sigma factor. predicted role: regulatory
- IH64_RS05490 (WP_016467657.1; 368 aa, - strand): hemolysin family protein. predicted role: other

References: doi:10.26434/chemrxiv.12899264.v1